RPL32: innate immunity interactions
Curated in InnateDB. Organism: Homo sapiens.

RNF2 interacts with RPL32 (physical association). anti bait coimmunoprecipitation, epithelial cell, prostate gland, PMID 24457600; affinity chromatography technology, PMID 24457600
ZC3H3 interacts with RPL32 (physical association). anti bait coimmunoprecipitation, epithelial cell, embryonic kidney cell line, PMID 26186194